Organism: Staphylococcus aureus (strain MW2)

Sub-pathway: GMP from XMP (L-Gln route)
Step 1 of 1: GMP synthase [glutamine-hydrolyzing], gene guaA (MW0367), UniProt Q8NY69, EC 6.3.5.2
  XMP + L-glutamine + ATP + H2O = GMP + L-glutamate + AMP + diphosphate + 2 H(+) [RHEA:11680]
  Evidence for the pathway: by sequence model

Pathway: GMP biosynthesis (purine metabolism) in Staphylococcus aureus (strain MW2).
